Pathway figure: Network structure of the 66 genes (left figure) and the top 12 selected genes listed in  (right figure) from KEGG “Drug metabolism-cytochrome P450” pathway, extracted using the R package KEGGgraph
Paper: Integrative analysis of genetical genomics data incorporating network structures. Bin Gao, et al. Biometrics. 2019 Apr 22 ;75(4):1063-1075. PMC6810723, F4
Automatic matches of the figure's words to Homo sapiens gene names (unchecked): MGST3, UGT1A9, MGST2, FMO2, UGT1A5, CYP2C19, CYP3A4, UGT1A1, FMO5, MAOB, CYP2D6, CYP2E1, CYP2B6, CYP2A6, AOX1, CYP1A2

Caption: The network structure of the 66 genes (left figure) and the top 12 selected genes listed in (right figure) from KEGG “Drug metabolism-cytochrome P450” pathway, extracted using the R package KEGGgraph
